EIF2AK2 (Homo sapiens): relations recorded in PhosphoSitePlus

EIF2AK2 changes the state of EIF2S1 [PMID 3352609, 7622470, 7641700, 9930704, 10026192, 11432733 and 92 more]; TP53 [PMID 1406679, 8327466, 9254608, 9315650, 9467949, 9737981 and 110 more].
EIF2AK2 controls phosphorylation of CDK1 [PMID 11781817, 19369195, 20395957]; EIF2S1 [PMID 3352609, 7622470, 7641700, 9930704, 10026192, 11432733 and 91 more]; KDM4C [PMID 31888886]; MAPT [PMID 7706316, 8858002, 8999860, 9108484, 9614189, 9735171 and 81 more]; PPP2R5A [PMID 10866685, 18957415, 20685959, 29175459]; TP53 [PMID 1406679, 8327466, 9254608, 9315650, 9467949, 9737981 and 110 more]; TRIM28 [PMID 15302935, 16083285, 16964243, 17287340, 17446864, 17494752 and 84 more].
EIF2AK2 has its phosphorylation controlled by CDK1 [PMID 11152499, 18669648, 19690332, 20068231, 20860994, 21712546 and 10 more]; MAPK1 [PMID 9528799, 11337501, 15880455, 17404396, 32690681, 32801355 and 6 more]; MAPK14 [PMID 9528799, 11337501, 15880455, 17404396, 32690681, 32801355 and 6 more]; RPS6KA3 [PMID 9528799, 11337501, 15880455, 17404396, 32690681, 32801355 and 6 more].